RHEA:28150: diamine N-acetyltransferase

Enzyme classification: EC 2.3.1.57, diamine N-acetyltransferase
Equation: spermidine + acetyl-CoA = N(1)-acetylspermidine + CoA + H(+)
Left side:
- spermidine [spermidine(3+)]: CHEBI:57834; formula C7H22N3, charge 3; SMILES [NH3+]CCCC[NH2+]CCC[NH3+]
- acetyl-CoA [acetyl-CoA(4−)]: CHEBI:57288; formula C23H34N7O17P3S, charge -4; SMILES CC(=O)SCCNC(=O)CCNC(=O)[C@H](O)C(C)(C)COP(=O)([O-])OP(=O)([O-])OC[C@H]1O[C@@H](n2cnc3c(N)ncnc32)[C@H](O)[C@@H]1OP(=O)([O-])[O-]
Right side:
- N(1)-acetylspermidine [N1-acetylspermidinium(2+)]: CHEBI:58324; formula C9H23N3O, charge 2; SMILES CC(=O)NCCC[NH2+]CCCC[NH3+]
- CoA [coenzyme A(4−)]: CHEBI:57287; formula C21H32N7O16P3S, charge -4; SMILES CC(C)(COP(=O)([O-])OP(=O)([O-])OC[C@H]1O[C@@H](n2cnc3c(N)ncnc32)[C@H](O)[C@@H]1OP(=O)([O-])[O-])[C@@H](O)C(=O)NCCC(=O)NCCS
- H(+) [hydron]: CHEBI:15378; formula H, charge 1; SMILES [H+]
Reaction SMILES (left to right): [NH3+]CCCC[NH2+]CCC[NH3+].CC(=O)SCCNC(=O)CCNC(=O)[C@H](O)C(C)(C)COP(=O)([O-])OP(=O)([O-])OC[C@H]1O[C@@H](N2C=NC3=C2N=CN=C3N)[C@H](O)[C@@H]1OP(=O)([O-])[O-]>>CC(=O)NCCC[NH2+]CCCC[NH3+].CC(C)(COP(=O)([O-])OP(=O)([O-])OC[C@H]1O[C@@H](N2C=NC3=C2N=CN=C3N)[C@H](O)[C@@H]1OP(=O)([O-])[O-])[C@@H](O)C(=O)NCCC(=O)NCCS.[H+]
Status: approved, chemically balanced.
Gene Ontology function: GO:0004145 diamine N-acetyltransferase activity
Cross-references: Reactome R-HSA-351208.3; EcoCyc SPERMACTRAN-RXN; MetaCyc SPERMACTRAN-RXN
Specific form of: an alkane-alpha,omega-diamine + acetyl-CoA = an N-acetylalkane-alpha,omega-diamine + CoA + H(+) (RHEA:11116)

Enzymes curated in Swiss-Prot (14 proteins, 14 organisms):
- Bacillus subtilis (strain 168): bltD, Spermine/spermidine N(1)-acetyltransferase (P39909; experimental; PMID:10359661)
- Escherichia coli (strain K12): speG, Spermidine N(1)-acetyltransferase (P0A951; experimental; PMID:7052085, PMID:8077207, PMID:33826189)
- Homo sapiens (Human): SAT1, Diamine acetyltransferase 1 (P21673; physiological direction left-to-right; experimental; PMID:15283699, PMID:17516632)
- Mus musculus (Mouse): Sat1, Diamine acetyltransferase 1 (P48026; physiological direction left-to-right; experimental; PMID:18690703)
- Paramecium bursaria Chlorella virus 1 (PBCV-1): A654L, Viral polyamine acetyltransferase (O41136; physiological direction left-to-right; experimental; PMID:22277659)
- Vibrio cholerae serotype O1 (strain ATCC 39315 / El Tor Inaba N16961): speG, Spermidine N(1)-acetyltransferase (Q9KL03; experimental; PMID:25623305)
- Bos taurus (Bovine): SAT1, Diamine acetyltransferase 1 (Q3T0Q0; physiological direction left-to-right; by similarity)
- Cricetulus griseus (Chinese hamster) (Cricetulus barabensis griseus): SAT1, Diamine acetyltransferase 1 (Q9JHW6; physiological direction left-to-right; by similarity)
- Escherichia coli O157:H7: speG, Spermidine N(1)-acetyltransferase (P0A952; by similarity)
- Gallus gallus (Chicken): SAT1, Diamine acetyltransferase 1 (Q8AXL1; physiological direction left-to-right; by similarity)
- Mesocricetus auratus (Golden hamster): SAT1, Diamine acetyltransferase 1 (Q01612; physiological direction left-to-right; by similarity)
- Mus saxicola (Elliot's brown spiny mouse) (Rock-loving mouse): Sat1, Diamine acetyltransferase 1 (P49431; physiological direction left-to-right; by similarity)
- Sus scrofa (Pig): SAT1, Diamine acetyltransferase 1 (Q28999; physiological direction left-to-right; by similarity)
- Wigglesworthia glossinidia brevipalpis: speG, Spermidine N(1)-acetyltransferase (P0DKR8; by similarity)

Literature: PMID:18690703, PMID:17289169, PMID:7052085, PMID:8077207, PMID:10359661, PMID:17516632, PMID:22277659, PMID:16210326, PMID:16455797
